An enzyme

## Reaction
farnesyl diphosphate + protein-cysteine = S-farnesyl protein + diphosphate

## Reactions in KEGG
trans,trans-Farnesyl diphosphate + Protein-cysteine <=> S-Farnesyl protein + Diphosphate (R09844)

## Substrates
farnesyl diphosphate; protein-cysteine

## Products
S-farnesyl protein; diphosphate

## Pathways
Terpenoid backbone biosynthesis (map00900)
Biosynthesis of secondary metabolites (map01110)

The enzyme described above: protein farnesyltransferase
EC 2.5.1.58
Class: Transferases > Transferring alkyl or aryl groups, other than methyl groups > Transferring alkyl or aryl groups, other than methyl groups (only sub-subclass identified to date)
Systematic name: farnesyl-diphosphate:protein-cysteine farnesyltransferase
Also called: FTase

## Comment
This enzyme, along with protein geranylgeranyltransferase types I (EC 2.5.1.59) and II (EC 2.5.1.60), constitutes the protein prenyltransferase family of enzymes. Catalyses the formation of a thioether linkage between the C-1 of an isoprenyl group and a cysteine residue fourth from the C-terminus of the protein. These protein acceptors have the C-terminal sequence CA1A2X, where the terminal residue, X, is preferably serine, methionine, alanine or glutamine; leucine makes the protein a substrate for EC 2.5.1.59. The enzymes are relaxed in specificity for A1, but cannot act if A2 is aromatic. Substrates of the prenyltransferases include Ras, Rho, Rab, other Ras-related small GTP-binding proteins, gamma-subunits of heterotrimeric G-proteins, nuclear lamins, centromeric proteins and many proteins involved in visual signal transduction. A zinc metalloenzyme that requires Mg2+ for activity.

## Orthologs
protein farnesyltransferase subunit beta (FNTB, K05954): human CHURC1-FNTB, FNTB; budding yeast RAM1; Arabidopsis ERA1
protein farnesyltransferase/geranylgeranyltransferase type-1 subunit alpha (FNTA, K05955): human FNTA; budding yeast RAM2; Arabidopsis FTA

## History
EC 2.5.1.58 created 2003

## References
Furfine ES et al. Protein farnesyltransferase: kinetics of farnesyl pyrophosphate binding and product release. Biochemistry 34:6857-62 (1995) PMID:7756316
Casey PJ and Seabra MC. Protein prenyltransferases. J Biol Chem 271:5289-92 (1996) PMID:8621375
Long SB et al. Cocrystal structure of protein farnesyltransferase complexed with a farnesyl diphosphate substrate. Biochemistry 37:9612-8 (1998) PMID:9657673
Micali E et al. Protein farnesyltransferase isoprenoid substrate discrimination is dependent on isoprene double bonds and branched methyl groups. Biochemistry 40:12254-65 (2001) PMID:11591144
Long SB et al. Reaction path of protein farnesyltransferase at atomic resolution. Nature 419:645-50 (2002) PMID:12374986
Gibbs RA. Prenyl transfer and the enzymes of terpenoid and steroid biosynthesis. In: Sinnott M (ed). Comprehensive Biological Catalysis. A Mechanistic Reference. Vol. 1. San Diego, CA: Academic Press; 1998. p. 31-118.
